OPRPN (Homo sapiens): relations recorded in Comparative Toxicogenomics Database

OPRPN is affected by aflatoxin B1 [PMID 27153756]; benzo[a]pyrene [PMID 22316170, 27901495]; nickel atom [PMID 25583101]; perfluorononanoic acid [PMID 32588087]; perfluorooctane-1-sulfonic acid [PMID 32588087]; perfluorooctanoic acid [PMID 32588087]; sodium arsenite [PMID 28589171].